Organism: Homo sapiens
Source: miRTarBase
Content: experimentally tested microRNA to target interactions; genes are those of the organism named

Repressed targets with strong evidence (1):
- STAT5B (signal transducer and activator of transcription 5B): Luciferase reporter assay, Western blotting, qRT-PCR, Flow cytometry (site GGCUUGGUUUCAUACACUGAUU); PMID 32127949

Weak evidence from HITS-CLIP, PMID 19536157 (1):
PLCL1

Weak evidence from HITS-CLIP, PMID 23824327 (2):
- NOTCH2NLA (notch 2 N-terminal like A)
- NINJ1 (ninjurin 1)

Weak evidence from HITS-CLIP, PMID 24906430 (1):
MATCAP1

Weak evidence from PAR-CLIP, PMID 20371350 (6):
DLX2 EIF4EBP1 ERI2 MATR3 NUFIP2 ZBTB7A

Weak evidence from PAR-CLIP, PMID 21572407 (4):
HIF1A, NAPG, VPS4B, ZNF805

Weak evidence from PAR-CLIP, PMID 22012620 (8):
N4BP1, ANKRD42, KLRD1, TAF1D, TMEM18, ABCD2, PIGM, TNRC6A

Weak evidence from PAR-CLIP, PMID 22291592 (2):
APOL2, PDIK1L

Weak evidence from PAR-CLIP, PMID 23446348 (3):
YWHAB UBBP4 HNRNPU

Weak evidence from PAR-CLIP, PMID 23592263 (15):
- LYPLAL1 (lysophospholipase like 1)
- DENND5B (DENN domain containing 5B)
- AAR2 (AAR2 splicing factor)
- SLC25A36 (solute carrier family 25 member 36)
- UBN2 (ubinuclein 2)
- SLC22A23 (solute carrier family 22 member 23)
- MAP3K9 (mitogen-activated protein kinase kinase kinase 9)
- MAP3K2 (mitogen-activated protein kinase kinase kinase 2)
- FYTTD1 (forty-two-three domain containing 1)
- FHIP2A (FHF complex subunit HOOK interacting protein 2A)
- ITGB8 (integrin subunit beta 8)
- MYLK (myosin light chain kinase)
- TMOD3 (tropomodulin 3)
- SGMS1 (sphingomyelin synthase 1)
- SRSF3 (serine and arginine rich splicing factor 3)

Weak evidence from PAR-CLIP, PMID 24398324 (5):
AGO2, EVI5, FZD6, PCMTD2, ZNF460

Weak evidence from PAR-CLIP, PMID 26701625 (3):
- ADRM1 (ADRM1 26S proteasome ubiquitin receptor)
- ECE1 (endothelin converting enzyme 1)
- WDR82 (WD repeat domain 82)

Weak evidence from PAR-CLIP, PMID 27292025 (5):
ARL6IP1, DTWD1, LDLR, NEURL4, PGAP4

microRNA: hsa-miR-5094
